Reaction: (1S,5R)-carveol (MNXM1371224) + NADP(+) (MNXM5) = NADPH (MNXM738702) + Phellandral (MNXM74856)
Not balanced or not checked.
Compounds:
- (1S,5R)-carveol (MNXM1371224; chebi:15389), C10H16O, charge 0, SMILES C=C(C)[C@@H]1CC=C(C)[C@@H](O)C1
- NADP(+) (MNXM5; chebi:58349), C21H25N7O17P3, charge -3, SMILES NC(=O)C1=CC=C[N+]([C@@H]2O[C@H](COP(=O)([O-])OP(=O)([O-])OC[C@H]3O[C@@H](N4C=NC5=C4N=CN=C5N)[C@H](OP(=O)([O-])[O-])[C@@H]3O)[C@@H](O)[C@H]2O)=C1
- NADPH (MNXM738702; chebi:57783), C21H26N7O17P3, charge -4, SMILES NC(=O)C1=CN([C@@H]2O[C@H](COP(=O)([O-])OP(=O)([O-])OC[C@H]3O[C@@H](N4C=NC5=C4N=CN=C5N)[C@H](OP(=O)([O-])[O-])[C@@H]3O)[C@@H](O)[C@H]2O)C=CC1
- Phellandral (MNXM74856; chebi:167401), C10H16O, charge 0, SMILES CC(C)C1CC=C(C=O)CC1

The same reaction in each source database:
- ModelSEED: NADP + H+ + (-)-trans-Carveol = NADPH + 4-isopropylcyclohexenecarbaldehyde

Names: alcohol dehydrogenase [NAD(P)+]; ALCOHOL-DEHYDROGENASE-NADP+-RXN.c.metaexp.CPD-10051_CPD-12467_NADP_NADPH; alcohol dehydrogenase [NAD(P)]; alcohol:NAD(P)+ oxidoreductase; aldehyde reductase (NADPH/NADH); retinal reductase; alcohol dehydrogenase [NAD(P)(+)]
EC numbers: 1.1.1.71 (alcohol dehydrogenase [NAD(P)(+)])
Source identifiers: ModelSEED rxn35842
MetaNetX MNXR181178
